Organism: Mus musculus
Source: CORUM 5.0

Subunits:
- Grin2b
- Lrp8

Complex: Grin2b-Lrp8 complex